Equation: 3-methyl-2-oxobutanoate + 2 oxidized [2Fe-2S]-[ferredoxin] + CoA = 2-methylpropanoyl-CoA + 2 reduced [2Fe-2S]-[ferredoxin] + CO2 + H(+)
Left side:
- 3-methyl-2-oxobutanoate: CHEBI:11851; formula C5H7O3, charge -1; SMILES CC(C)C(=O)C(=O)[O-]
- CoA [coenzyme A(4−)]: CHEBI:57287; formula C21H32N7O16P3S, charge -4; SMILES CC(C)(COP(=O)([O-])OP(=O)([O-])OC[C@H]1O[C@@H](n2cnc3c(N)ncnc32)[C@H](O)[C@@H]1OP(=O)([O-])[O-])[C@@H](O)C(=O)NCCC(=O)NCCS
- 2 x oxidized [2Fe-2S]-[ferredoxin]: GENERIC:10000; reactive part [2Fe-2S](2+) (CHEBI:33737)
Right side:
- 2-methylpropanoyl-CoA [isobutyryl-CoA(4−)]: CHEBI:57338; formula C25H38N7O17P3S, charge -4; SMILES CC(C)C(=O)SCCNC(=O)CCNC(=O)[C@H](O)C(C)(C)COP(=O)([O-])OP(=O)([O-])OC[C@H]1O[C@@H](n2cnc3c(N)ncnc32)[C@H](O)[C@@H]1OP(=O)([O-])[O-]
- CO2 [carbon dioxide]: CHEBI:16526; formula CO2, charge 0; SMILES O=C=O
- H(+) [hydron]: CHEBI:15378; formula H, charge 1; SMILES [H+]
- 2 x reduced [2Fe-2S]-[ferredoxin]: GENERIC:10001; reactive part [2Fe-2S](1+) (CHEBI:33738)
Reaction SMILES (left to right): CC(C)C(=O)C(=O)[O-].S1[Fe+]S[Fe+]1.S1[Fe+]S[Fe+]1.CC(C)(COP(=O)([O-])OP(=O)([O-])OC[C@H]1O[C@@H](N2C=NC3=C2N=CN=C3N)[C@H](O)[C@@H]1OP(=O)([O-])[O-])[C@@H](O)C(=O)NCCC(=O)NCCS>>CC(C)C(=O)SCCNC(=O)CCNC(=O)[C@H](O)C(C)(C)COP(=O)([O-])OP(=O)([O-])OC[C@H]1O[C@@H](N2C=NC3=C2N=CN=C3N)[C@H](O)[C@@H]1OP(=O)([O-])[O-].S1[Fe]S[Fe+]1.S1[Fe]S[Fe+]1.O=C=O.[H+]
Status: approved, chemically balanced.
Specific form of: a 2-oxocarboxylate + 2 oxidized [2Fe-2S]-[ferredoxin] + CoA = an acyl-CoA + 2 reduced [2Fe-2S]-[ferredoxin] + CO2 + H(+) (RHEA:42316)

Enzymes curated in Swiss-Prot (20 proteins, 8 organisms):
- Methanothermobacter marburgensis (strain ATCC BAA-927 / DSM 2133 / JCM 14651 / NBRC 100331 / OCM 82 / Marburg) (Methanobacterium thermoautotrophicum): vorB (P80908); vorC (P80909)
- Methanothermobacter thermautotrophicus (strain ATCC 29096 / DSM 1053 / JCM 10044 / NBRC 100330 / Delta H) (Methanobacterium thermoautotrophicum): vorC (O26799); vorB (O26800); vorA (O26801)
- Pyrococcus abyssi (strain GE5 / Orsay): porG (Q9UYY9); vorD (Q9UYZ0); vorA (Q9UYZ1); vorB (Q9UYZ2)
- Pyrococcus endeavori: porG (P84819)
- Pyrococcus furiosus (strain ATCC 43587 / DSM 3638 / JCM 8422 / Vc1): porG (Q51799); vorD (Q51800); vorA (Q51801); vorB (Q51802)
- Pyrococcus horikoshii (strain ATCC 700860 / DSM 12428 / JCM 9974 / NBRC 100139 / OT-3): porG (O58411); vorD (O58412); vorA (O58413); vorB (O58414)
- Thermococcus kodakarensis (strain ATCC BAA-918 / JCM 12380 / KOD1) (Pyrococcus kodakaraensis (strain KOD1)): porG (Q5JIK2)
- Thermococcus litoralis (strain ATCC 51850 / DSM 5473 / JCM 8560 / NS-C): porG (P84820)

Literature: PMID:8550425, PMID:8550513, PMID:9108258

Enzyme classification: EC 1.2.7.7, 3-methyl-2-oxobutanoate dehydrogenase (ferredoxin)
Gene Ontology function: GO:0043807 3-methyl-2-oxobutanoate dehydrogenase (ferredoxin) activity
Cross-references: MetaCyc 1.2.7.7-RXN; KEGG R07160
Rhea entry RHEA:11712.
